MNXR174214: CDP-choline-1-alkenyl-2-acyl-glycerol phosphocholinetransferase

Reaction: CDP-choline + 1-ALKENYL-2-ACYLGLYCEROL = CMP + H(+) + 1-O-(alk-1-enyl)-2-O-acyl-sn-glycero-3-phosphocholine
Mass and charge balanced.
Compounds:
- CDP-choline (MNXM1103046; chebi:58779), C14H25N4O11P2, charge -1, SMILES C[N+](C)(C)CCOP(=O)([O-])OP(=O)([O-])OC[C@H]1O[C@@H](N2C=CC(N)=NC2=O)[C@H](O)[C@@H]1O
- 1-ALKENYL-2-ACYLGLYCEROL (MNXM730378; seedM:cpd21767), C6H8O4*2, charge 0, SMILES [*]/C=C/OC[C@H](CO)OC([*])=O
- CMP (MNXM1103302; chebi:60377), C9H12N3O8P, charge -2, SMILES NC1=NC(=O)N([C@@H]2O[C@H](COP(=O)([O-])[O-])[C@@H](O)[C@H]2O)C=C1
- H(+) (MNXM1; mnx:PROTON), H, charge 1, SMILES [H+]
- 1-O-(alk-1-enyl)-2-O-acyl-sn-glycero-3-phosphocholine (MNXM730343; chebi:17810), C11H20NO7P*2, charge 0, SMILES [*]/C=C/OC[C@H](COP(=O)([O-])OCC[N+](C)(C)C)OC([*])=O
EC numbers: 2.7.8.22 (1-alkenyl-2-acylglycerol choline phosphotransferase)

The same reaction in each source database:
- ModelSEED rxn17722 (CDP-choline-1-alkenyl-2-acyl-glycerol phosphocholinetransferase; 1-alkenyl-2-acylglycerol choline phosphotransferase; 2.7.8.22-RXN.c; CDP-choline:1-alkenyl-2-acylglycerol cholinephosphotransferase): CDPcholine + 1-ALKENYL-2-ACYLGLYCEROL = CMP + H+ + PLASMENYLCHOLINE
